3-(methylsulfanyl)propanoyl-CoA 2-dehydrogenase
Rhea reaction RHEA:52612

Enzyme classification: EC 1.3.99.41, 3-(methylsulfanyl)propanoyl-CoA 2-dehydrogenase
Equation: 3-(methylsulfanyl)propanoyl-CoA + oxidized [electron-transfer flavoprotein] + H(+) = 3-(methylsulfanyl)acryloyl-CoA + reduced [electron-transfer flavoprotein]
Left side:
- 3-(methylsulfanyl)propanoyl-CoA [3-(methylthio)propanoyl-CoA(4−)]: CHEBI:82815; formula C25H38N7O17P3S2, charge -4; SMILES CSCCC(=O)SCCNC(=O)CCNC(=O)[C@H](O)C(C)(C)COP(=O)([O-])OP(=O)([O-])OC[C@H]1O[C@@H](n2cnc3c(N)ncnc32)[C@H](O)[C@@H]1OP(=O)([O-])[O-]
- oxidized [electron-transfer flavoprotein]: GENERIC:10685; reactive part FAD (CHEBI:57692)
- H(+) [hydron]: CHEBI:15378; formula H, charge 1; SMILES [H+]
Right side:
- 3-(methylsulfanyl)acryloyl-CoA [3-(methylthio)acryloyl-CoA(4−)]: CHEBI:84994; formula C25H36N7O17P3S2, charge -4; SMILES CS/C=C/C(=O)SCCNC(=O)CCNC(=O)[C@H](O)C(C)(C)COP(=O)([O-])OP(=O)([O-])OC[C@H]1O[C@@H](n2cnc3c(N)ncnc32)[C@H](O)[C@@H]1OP(=O)([O-])[O-]
- reduced [electron-transfer flavoprotein]: GENERIC:10686; reactive part FADH2 (CHEBI:58307)
Reaction SMILES (left to right): CSCCC(=O)SCCNC(=O)CCNC(=O)[C@H](O)C(C)(C)COP(=O)([O-])OP(=O)([O-])OC[C@H]1O[C@@H](N2C=NC3=C2N=CN=C3N)[C@H](O)[C@@H]1OP(=O)([O-])[O-].CC1=CC2=C(C=C1C)N(C[C@H](O)[C@H](O)[C@H](O)COP(=O)([O-])OP(=O)([O-])OC[C@H]1O[C@@H](N3C=NC4=C3N=CN=C4N)[C@H](O)[C@@H]1O)C1=NC(=O)[N-]C(=O)C1=N2.[H+]>>CS/C=C/C(=O)SCCNC(=O)CCNC(=O)[C@H](O)C(C)(C)COP(=O)([O-])OP(=O)([O-])OC[C@H]1O[C@@H](N2C=NC3=C2N=CN=C3N)[C@H](O)[C@@H]1OP(=O)([O-])[O-].CC1=CC2=C(C=C1C)N(C[C@H](O)[C@H](O)[C@H](O)COP(=O)([O-])OP(=O)([O-])OC[C@H]1O[C@@H](N3C=NC4=C3N=CN=C4N)[C@H](O)[C@@H]1O)C1=C(N2)C(=O)NC(=O)N1
Status: approved, chemically balanced.
Cross-references: MetaCyc RXN-12572

Enzymes curated in Swiss-Prot (2 proteins, 2 organisms):
- Roseovarius nubinhibens (strain ATCC BAA-591 / DSM 15170 / ISM): dmdC, 3-methylmercaptopropionyl-CoA dehydrogenase (A3SI50; physiological direction left-to-right; experimental; PMID:30677184)
- Ruegeria pomeroyi (strain ATCC 700808 / DSM 15171 / DSS-3) (Silicibacter pomeroyi): dmdC, 3-methylmercaptopropionyl-CoA dehydrogenase (Q5LLW7; physiological direction left-to-right; experimental; PMID:21562561)

Literature: PMID:21562561
